GMCL2 (Homo sapiens): relations recorded in Comparative Toxicogenomics Database

GMCL2 is affected by valproic acid [PMID 29154799].